(5Z,8Z,11Z,14Z,17Z)-eicosapentaenoate + reduced [NADPH--hemoprotein reductase] + O2 = 8,9-epoxy-(5Z,11Z,14Z,17Z)-eicosatetraenoate + oxidized [NADPH--hemoprotein reductase] + H2O + H(+)
Rhea reaction RHEA:52168

Participants:
- (5Z,8Z,11Z,14Z,17Z)-eicosapentaenoate [all-cis-5,8,11,14,17-icosapentaenoate]: CHEBI:58562; formula C20H29O2, charge -1; SMILES CC/C=C\C/C=C\C/C=C\C/C=C\C/C=C\CCCC(=O)[O-]
- reduced [NADPH--hemoprotein reductase]: GENERIC:11964; reactive part FMNH2 (CHEBI:57618)
- O2 [dioxygen]: CHEBI:15379; formula O2, charge 0; SMILES O=O
- 8,9-epoxy-(5Z,11Z,14Z,17Z)-eicosatetraenoate [(5Z,11Z,14Z,17Z)-8,9-epoxyicosatetraenoate]: CHEBI:136439; formula C20H29O3, charge -1; SMILES CC/C=C\C/C=C\C/C=C\CC1OC1C/C=C\CCCC(=O)[O-]
- oxidized [NADPH--hemoprotein reductase]: GENERIC:11965; reactive part FMN (CHEBI:58210)
- H2O [water]: CHEBI:15377; formula H2O, charge 0; SMILES O
- H(+) [hydron]: CHEBI:15378; formula H, charge 1; SMILES [H+]
Reaction SMILES (left to right): CC/C=C\C/C=C\C/C=C\C/C=C\C/C=C\CCCC(=O)[O-].CC1=C(C)C=C2C(=C1)NC1=C(NC(=O)NC1=O)N2C[C@H](O)[C@H](O)[C@H](O)COP(=O)([O-])[O-].O=O>>CC/C=C\C/C=C\C/C=C\CC1OC1C/C=C\CCCC(=O)[O-].CC1=C(C)C=C2C(=C1)/N=C1/C(=O)[N-]C(=O)N=C1N2C[C@H](O)[C@H](O)[C@H](O)COP(=O)([O-])[O-].[H]O[H].[H+]
Status: approved, chemically balanced.

Enzymes curated in Swiss-Prot (4 proteins, 3 organisms):
- Homo sapiens (Human): CYP2C9, Cytochrome P450 2C9 (P11712; physiological direction left-to-right; experimental; PMID:15766564)
- Rattus norvegicus (Rat): Cyp2c11, Cytochrome P450 2C11 (P08683; physiological direction left-to-right; experimental; PMID:15766564); Cyp2c23, Cytochrome P450 2C23 (P24470; physiological direction left-to-right; experimental; PMID:15766564)
- Mus musculus (Mouse): Cyp2c23, Cytochrome P450 2C44 (E9Q5K4; physiological direction left-to-right; by similarity)

Literature: PMID:15766564
